Possible Homo sapiens genes, matched automatically to the figure's text: MAL, MYD88, TRAF6, IRF3

Caption: Activation of TLR leads to signaling via two principal pathways: MyD88-dependent pathway and TRIF-dependent pathway. TLRs 1, 2, 4, 5, 6, 7 and 9 () signal via MyD88-dependent pathway where myeloid differentiation primary response gene 88 (MyD88) and MyD88 adaptor-like protein (Mal) recruitment leads to activation of IL-1 receptor-associated kinases (IRAKs) and tumor necrosis factor receptor-associated factor 6 (TRAF6). Phosphorylation of the inhibitory unit of the transcription factor NF-κB complex, κKα/β, leads to nuclear translocation and activation of NF-κB and production of proinflammatory cytokines. TLR4 signals also via TRIF-dependent pathway. TIR-domain-containing adapter-inducing interferon-β (TRIF) and TRIF-related adaptor molecule (TRAM) recruitment leads to activation of the transcription factor interferon regulatory factor 3 (IRF3) and production of interferons. TRIF interacts also with receptor interacting protein 1 (RIP1) and TRAF6 leading to activation of NF-κB as in MyD88-dependent pathway.
Paper: Role of microglia in ischemic focal stroke and recovery: focus on Toll-like receptors. Jenni E. Anttila, et al. Prog Neuropsychopharmacol Biol Psychiatry. ;79(Pt A):3-14. PMC5214845, F3
Pathway figure: Role of microglia in ischemic focal stroke and recovery: focus on Toll-like receptors
